# CTRG_04350 regulon

Organism: Candida tropicalis MYA 3404
Source: YEASTRACT+
Targets: 1 genes: 0 with DNA binding evidence, 1 with expression evidence, 0 with both
Sign: positive means that the factor raises the gene's expression

RT-PCR - wt vs TF mutant (indirect evidence; PMID 29030879). Strain MYA-3404. Condition: Lee's GlcNAc medium (pH 6.8),  25.C. Genes positively regulated (1):
CTRG_03345

Systematic name: CTRG_04350
Product: War1p
